LlpH, Non-heme halogenase (MITE MITE0000319; uniprot UPI000159BAD4, genpept CAM34371.1)

Organism: Streptomyces tendae
Cluster: lysolipin I (MIBiG BGC0000242)
Cofactors: Flavin mononucleotide
Chlorination of lysolipin

Reaction 1: halogenation. halogenation
  CN1C(=O)c2c(cc3c(c2O)C2(O)C4=C(OCOC4=C3O)c3oc4c(O)cccc4c(=O)c3C2O)C(O)C1O => CN1C(=O)c2c(cc3c(c2O)C2(O)C4=C(OCOC4=C3O)c3oc4c(O)c(Cl)ccc4c(=O)c3C2O)C(O)C1O [intermediate]
  reaction SMARTS: [#6:1]-[#7:2]1-[#6:38](-[#8:39])-[#6:36](-[#8:37])-[#6:6]2:[#6:7]:[#6:8]3-[#6:20](-[#8:21])=[#6:19]4-[#6:14]5=[#6:15](-[#6:22]6:[#6:33](-[#6:34](-[#8:35])-[#6:12]-5(-[#8:13])-[#6:9]:3:[#6:10](-[#8:11]):[#6:5]:2-[#6:3]-1=[#8:4]):[#6:31](=[#8:32]):[#6:30]1:[#6:24](:[#6:25](:[#6:27]:[#6:28]:[#6:29]:1)-[#8:26]):[#8:23]:6)-[#8:16]-[#6:17]-[#8:18]-4>>[#6:1]-[#7:2]1-[#6:38](-[#8:39])-[#6:36](-[#8:37])-[#6:6]2:[#6:7]:[#6:8]3-[#6:20](-[#8:21])=[#6:19]4-[#6:14]5=[#6:15](-[#6:22]6:[#6:33](-[#6:34](-[#8:35])-[#6:12]-5(-[#8:13])-[#6:9]:3:[#6:10](-[#8:11]):[#6:5]:2-[#6:3]-1=[#8:4]):[#6:31](=[#8:32]):[#6:30]1:[#6:24](:[#6:25](:[#6:27](-Cl):[#6:28]:[#6:29]:1)-[#8:26]):[#8:23]:6)-[#8:16]-[#6:17]-[#8:18]-4
  evidence: Heterologous expression, Inference from genomic data and chemical structure, Knock-out studies; doi:10.1016/j.gene.2010.03.016

References: doi:10.1016/j.gene.2010.03.016, doi:10.3389/fchbi.2024.1445095